# N6-Alkylaminopurine-7-beta-D-glucoside
KEGG compound C04422

Properties
Formula: C11H14N5O5R

Reactions
UDP-glucose + N6-Alkylaminopurine <=> UDP + N6-Alkylaminopurine-7-beta-D-glucoside (R04071, EC 2.4.1.118)

Classification
Glycosides > N-glycosides

Comment
Generic compound in reaction hierarchy

Cross-references
PubChem: 7054
ChEBI: 15704
